Metabolic pathway analysis of infection-associated module genes
Fungal co-expression network analyses identify pathogen gene modules associated with host insect invasion. Shuaishuai Huang, et al. Microbiol Spectr. 2023;11(5):e01809-23. PMC10581046, F7

Metabolic pathway analysis of infection-associated module genes. Module genes were mapped to yeast metabolic pathways and pathways in the Metacyc database and overrepresented pathways were selected for illustration. The partially activated pathways of fatty acid degradation (A), GTP synthesis (B), and glycolysis (C) in HB-Up subgroup were illustrated. The active pathways in cuticle penetration (CP-Up) were shown as indicated. (D) Glutamic acid degradation pathway. (E) Pyruvate metabolic pathway. (F) Tyrosine degradation pathway. (G) Coenzyme biosynthesis pathway. The known homologs of module genes in yeast were listed as indicated or as sole B. bassiana genes after being mapped to Metacyc. Abbreviations of chemicals listed were annotated in Metacyc databases. Multiple reactions in between substrates were linked with a dotted arrow, while reversible reactions were shown as double arrows.

Possible Homo sapiens genes, matched automatically to the figure's text: FANCA, MUSK, RAPSN, FLAD1, AAT2, HADHA, RBFOX2, IMPA1, BRAP, EMP2, PUM3, CD40LG, ACAD8, ACAD9, ACADL, ACADM, ACADS, ACADVL, ACAD10, ACAD11, ACADSB, GCDH, IVD, HCFC1, FXYD5, GLUD2, GPD2, NT5C2, MTG1, CD5, DLEU1, PDC, PNKD
